ALDH1A3 (Homo sapiens): relations recorded in Recon X
Pathway Commons derived these pairs by rule from the database's reactions. Any PMIDs belong to those reactions, and may not test the pair.

ALDH1A3 catalyses a step that follows the step catalysed by AACS [PMID 6884990, 10843999, 11579996, 11946484, 12623130, 12810727]; AANAT [PMID 6884990, 8661026, 12810727]; ACAT2 [PMID 6884990, 12810727]; ACOT12 [PMID 238571, 2901103, 6109001, 6884990, 10843999, 11579996 and 5 more]; ACOT6 [PMID 6884990, 9153233, 10092594, 10578051, 10817395, 10944470 and 6 more]; ACP2 [PMID 3741411, 6884990, 10884298, 12239217, 12543708, 12810727 and 1 more]; ACP3 [PMID 3741411, 6884990, 10884298, 12239217, 12543708, 12810727 and 1 more]; ACP5 [PMID 3741411, 6884990, 10884298, 12239217, 12543708, 12810727 and 1 more]; ACP6 [PMID 3741411, 6884990, 10884298, 12239217, 12543708, 12810727 and 1 more]; ACSBG2 [PMID 11579996, 11946484, 16868315, 17762044]; ACSL1 [PMID 1531127, 6884990, 11579996, 11946484, 12810727, 15292367]; ACSL3 [PMID 1531127, 6884990, 11579996, 11946484, 12810727, 15292367]; ACSL4 [PMID 6884990, 11579996, 11946484, 12810727, 15292367]; ACSL5 [PMID 1531127, 11579996, 11946484]; ACSS2 [PMID 10843999, 11579996, 11946484, 12623130]; ADH1A [PMID 1889753, 2296157, 2935875, 3013304, 3466164, 6487654 and 15 more]; ADH1B [PMID 2296157, 3466164, 6487654, 9823300, 10424772, 11762128 and 4 more]; ADH1C [PMID 1889753, 2296157, 2935875, 3013304, 3466164, 6487654 and 15 more]; ADH4 [PMID 1889753, 2296157, 2935875, 3013304, 3466164, 6487654 and 15 more]; ADH5 [PMID 2296157, 3466164, 6487654, 9823300, 10424772, 11762128 and 4 more]; ADH6 [PMID 2296157, 3466164, 6487654, 9823300, 10424772, 11762128 and 4 more]; ADH7 [PMID 2296157, 3466164, 6487654, 9823300, 10424772, 11762128 and 4 more]; ADHFE1 [PMID 2296157, 3466164, 6487654, 9823300, 10424772, 11762128 and 4 more]; ADK [PMID 11579996, 11946484]; ADSL [PMID 1302001, 2004782, 11579996, 11946484].
ALDH1A3 catalyses a step that follows the step catalysed by AGPAT1 [PMID 6884990, 12810727]; AGPAT2 [PMID 6884990, 12810727]; AGPAT4 [PMID 6884990, 12810727]; AGPAT5 [PMID 6884990, 12810727]; AK1 [PMID 11579996, 11946484]; AK3 [PMID 11078702, 11485571]; AK5 [PMID 9434148, 11078702, 11579996, 11946484]; AK7 [PMID 11579996, 11946484]; AKR1A1 [PMID 11003211, 12616643, 14576493, 19382904, 19382905]; AKR7A2 [PMID 2296157, 6487654, 9823300, 12071861, 15987839]; ALDH3A1 [PMID 5498429, 11579996, 11946484, 12616643]; ALDH3B1 [PMID 5498429, 11579996, 11946484, 12616643]; ALDH3B2 [PMID 5498429, 11579996, 11946484, 12616643]; ALDOB [PMID 2996495, 6284103, 6298387, 11434452]; ALDOC [PMID 2996495, 6284103, 6298387, 11434452]; ALPG [PMID 3741411, 6884990, 10884298, 12239217, 12543708, 12810727 and 1 more]; ALPI [PMID 3741411, 6884990, 10884298, 12239217, 12543708, 12810727 and 1 more]; ALPL [PMID 3741411, 6884990, 10884298, 12239217, 12543708, 12810727 and 1 more]; ALPP [PMID 3741411, 6884990, 10884298, 12239217, 12543708, 12810727 and 1 more]; ANPEP [PMID 6884990, 12675513, 12810727]; AOC1 [PMID 2071588, 8920635, 9653080, 10344773, 11306106, 12072962 and 1 more]; AOC2 [PMID 2071588, 3753983, 6422947, 8255365, 8920635, 9653080 and 8 more]; AOC3 [PMID 2071588, 3753983, 6422947, 8255365, 8920635, 9653080 and 10 more]; APRT [PMID 11579996, 11946484, 14674717, 15196008]; ASNS [PMID 2564390, 2886907, 11579996, 11946484].
ALDH1A3 catalyses a step that follows the step catalysed by BAAT [PMID 6884990, 9153233, 10092594, 10578051, 10817395, 10884298 and 10 more]; BPNT1 [PMID 10224133, 11579996, 11946484]; CHAT [PMID 6884990, 10861222, 12810727]; CHKA [PMID 5498429]; CNDP1 [PMID 4919261, 6884990, 6993048, 12473676, 12810727, 20178671]; CNDP2 [PMID 964683, 4074331, 4919261, 6884990, 6993048, 12473676 and 2 more]; COASY [PMID 6884990, 11579996, 11946484, 12810727]; COMT [PMID 1847521, 6422947, 9732974]; CPT1A [PMID 44, 1988962, 3955080, 6884990, 7551818, 7977144 and 32 more]; CPT1B [PMID 44, 1988962, 3955080, 6884990, 7551818, 7977144 and 32 more]; CPT1C [PMID 44, 1988962, 3955080, 6884990, 7551818, 7977144 and 32 more]; CPT2 [PMID 44, 1988962, 3955080, 6884990, 7551818, 7977144 and 32 more]; CYP27A1 [PMID 2403362, 6884990, 12810727]; CYP2E1 [PMID 10620320, 12616643, 17084996, 17084997]; DGAT1 [PMID 6884990, 11481335, 12810727]; DGAT2 [PMID 6884990, 11481335, 12810727]; DPEP1 [PMID 964683, 4074331, 6884990, 12810727]; ELOVL4 [PMID 6884990, 11138005, 12810727, 15189125]; ENPP1 [PMID 1315502, 3741411, 6884990, 10884298, 11579996, 11946484 and 4 more]; ETNK1 [PMID 5498429]; ETNK2 [PMID 5498429]; FAM227B [PMID 448355, 487087, 11579996, 11946484]; FASN [PMID 2669958, 6884990, 9759482, 11579996, 11756679, 11946484 and 4 more]; GALK1 [PMID 448355, 487087, 11579996, 11946484]; GAMT [PMID 2001229, 6884990, 12810727].
ALDH1A3 catalyses a step that follows the step catalysed by GATM [PMID 6884990, 8547310, 12810727]; GLB1 [PMID 2061324, 5432798, 5498429, 11018465]; GLYCTK [PMID 220505, 5671058, 11579996, 11946484]; GMPS [PMID 11579996, 11946484]; GNPAT [PMID 6884990, 9459311, 12810727]; GNPNAT1 [PMID 6884990, 12810727]; GPAT4 [PMID 6884990, 12810727]; GPD2 [PMID 1924964, 2009071, 2884217, 6884990, 7341659, 10843999 and 3 more]; GUK1 [PMID 11078702]; HACD1 [PMID 6884990, 8602861, 8661012, 10395894, 10721716, 12810727 and 1 more]; HACD2 [PMID 6884990, 8602861, 8661012, 10395894, 10721716, 12810727 and 1 more]; HIBCH [PMID 6884990, 8824301, 12810727]; HLCS [PMID 11579996, 11946484]; HMGCR [PMID 6833883, 6884990, 12810727, 17015489, 18216769]; HMGCS1 [PMID 1358203, 6884990, 12810727]; HMGCS2 [PMID 1358203, 6884990, 12810727]; IDH1 [PMID 1735445, 1988962, 2355017, 6361812, 6884990, 7892212 and 1 more]; IDH2 [PMID 1735445, 1988962, 2355017, 6361812, 6884990, 7892212 and 1 more]; ITPA [PMID 10727395, 11078702]; LAP3 [PMID 6884990, 12675513, 12810727]; LEFTY1 [PMID 438652, 6173037, 6884990, 10749848, 10884298, 11579996 and 3 more]; MAOA [PMID 2071588, 3753983, 6422947, 8255365, 8920635, 9653080 and 8 more]; MAOB [PMID 2071588, 3753983, 6422947, 8255365, 8920635, 9653080 and 8 more]; MAT1A [PMID 6884990, 12810727]; MAT2A [PMID 6884990, 12810727].
ALDH1A3 catalyses a step that follows the step catalysed by MAT2B [PMID 6884990, 12810727]; MOGAT1 [PMID 6884990, 12810727]; MOGAT2 [PMID 6884990, 12810727]; NADSYN1 [PMID 11579996, 11946484]; NME1 [PMID 11078702]; NME2 [PMID 11078702]; NME3 [PMID 11078702]; NME4 [PMID 9099850, 11078702]; NME6 [PMID 11078702]; NMNAT2 [PMID 11579996, 11946484, 12574164, 14516279]; NMNAT3 [PMID 11579996, 11946484, 12574164, 14516279]; NUDT12 [PMID 3741411, 6884990, 10884298, 12239217, 12543708, 12810727 and 1 more]; NUDT2 [PMID 7767787, 9479504, 11579996, 11946484]; NUDT5 [PMID 10567213, 10722730, 11579996, 11946484, 12717453]; OXSM [PMID 9759482, 11579996, 11946484, 14598172, 18406340]; PDE10A [PMID 8884271, 9210593, 9419816, 10725373, 10872825, 10906126 and 15 more]; PDE11A [PMID 8884271, 9210593, 9419816, 10725373, 10872825, 10906126 and 15 more]; PDE1B [PMID 8884271, 9210593, 9419816, 10725373, 10872825, 10906126 and 15 more]; PDE1C [PMID 8884271, 9210593, 9419816, 10725373, 10872825, 10906126 and 15 more]; PDE3A [PMID 8884271, 9210593, 9419816, 10725373, 10872825, 10906126 and 15 more]; PDE4A [PMID 8884271, 9210593, 9419816, 10725373, 10872825, 10906126 and 15 more]; PDE4B [PMID 8884271, 9210593, 9419816, 10725373, 10872825, 10906126 and 15 more]; PDE4D [PMID 8884271, 9210593, 9419816, 10725373, 10872825, 10906126 and 15 more]; PDE7B [PMID 8884271, 9210593, 9419816, 10725373, 10872825, 10906126 and 15 more]; PDE8B [PMID 8884271, 9210593, 9419816, 10725373, 10872825, 10906126 and 15 more].
ALDH1A3 catalyses a step that follows the step catalysed by PEPD [PMID 2317925, 6884990, 12810727, 14580160, 15552267, 18340504]; PIGW [PMID 6884990, 12810727, 14517336]; PPCDC [PMID 11579996, 11923312, 11946484]; PPCS [PMID 11579996, 11946484]; PRPS1 [PMID 11579996, 11946484]; PRPS2 [PMID 11579996, 11946484]; PTGR3 [PMID 2296157, 6487654, 9823300, 11762128, 12071861, 12592711 and 2 more]; PYCR1 [PMID 438652, 6173037, 6884990, 10749848, 10884298, 11579996 and 3 more]; PYCR2 [PMID 438652, 6173037, 6884990, 10749848, 10884298, 11579996 and 3 more]; PYCR3 [PMID 438652, 6173037, 6884990, 10749848, 10884298, 11579996 and 3 more]; SAT1 [PMID 6884990, 12803540, 12810727]; SAT2 [PMID 6884990, 12803540, 12810727]; SEPHS1 [PMID 6461656, 8811175, 11579996, 11946484]; SGPL1 [PMID 11579996, 11946484, 13163064, 15105273, 15659606]; SHMT1 [PMID 627563, 6884990, 8505317, 8611185, 9038835, 12810727]; SLC25A16 [PMID 6884990, 12810727, 14598172]; SLC27A2 [PMID 6884990, 11579996, 11591435, 11946484, 12810727, 16357361 and 3 more]; SLC27A3 [PMID 11579996, 11946484, 16357361, 16868315, 17495600, 17901542]; SLC27A4 [PMID 9, 2009, 10518211, 11579996, 11946484, 12856180 and 5 more]; SLC27A5 [PMID 11579996, 11946484, 16357361, 16868315, 17495600, 17901542]; SLC27A6 [PMID 11579996, 11946484, 16357361, 16868315, 17495600, 17901542]; SLC33A1 [PMID 6884990, 12810727]; SLC36A1 [PMID 6884990, 11390972, 11959859, 12810727]; SLC38A1 [PMID 6884990, 10747860, 10891391, 10930503, 11325958, 11342143 and 2 more]; SLC38A2 [PMID 6884990, 10747860, 10891391, 10930503, 11325958, 11342143 and 2 more].
ALDH1A3 catalyses a step that follows the step catalysed by SLC38A4 [PMID 6884990, 10747860, 10891391, 10930503, 11325958, 11342143 and 2 more]; SLC38A5 [PMID 6884990, 12810727, 12845534, 18195088]; SLC3A2 [PMID 6884990, 10734121, 10863037, 12810727, 14770310]; SLC6A14 [PMID 6884990, 10747860, 10891391, 10930503, 11325958, 11342143 and 2 more]; SLC6A5 [PMID 6884990, 12719981, 12810727]; SLC7A10 [PMID 6884990, 10734121, 10863037, 12810727, 14770310]; SLC7A5 [PMID 6884990, 12810727, 14770309, 14770310]; SLC7A6 [PMID 6884990, 12810727, 14770309, 14770310]; SLC7A8 [PMID 6884990, 10734121, 10863037, 12810727, 14770310]; SOAT1 [PMID 6884990, 8407899, 12810727, 15850387]; SOAT2 [PMID 6884990, 12810727]; SPTLC1 [PMID 6884990, 12810727]; SPTLC2 [PMID 6884990, 12810727]; TPP1 [PMID 3293467, 4778946, 6746633, 6884990, 7171621, 12810727].
ALDH1A3 catalyses a step that precedes the step catalysed by AACS [PMID 6884990, 10843999, 11579996, 11946484, 12616643, 12623130 and 1 more]; ACAT2 [PMID 6884990, 12810727]; ACLY [PMID 2295639, 6884990, 12810727]; ACOT12 [PMID 238571, 2901103, 6884990, 10843999, 12810727, 14086739]; ACOT6 [PMID 6884990, 9153233, 10092594, 10578051, 10817395, 10944470 and 6 more]; ACP2 [PMID 3741411, 6884990, 10884298, 12239217, 12543708, 12810727 and 1 more]; ACP3 [PMID 3741411, 6884990, 10884298, 12239217, 12543708, 12810727 and 1 more]; ACP5 [PMID 3741411, 6884990, 10884298, 12239217, 12543708, 12810727 and 1 more]; ACP6 [PMID 3741411, 6884990, 10884298, 12239217, 12543708, 12810727 and 1 more]; ACSBG2 [PMID 6884990, 12810727, 16868315, 17762044]; ACSL1 [PMID 1531127, 6884990, 11579996, 11946484, 12810727, 15292367]; ACSL3 [PMID 1531127, 6884990, 11579996, 11946484, 12810727, 15292367]; ACSL4 [PMID 6884990, 11579996, 11946484, 12810727, 15292367]; ACSL5 [PMID 1531127, 6884990, 12810727]; ACSS2 [PMID 6884990, 10843999, 12616643, 12623130, 12810727]; ACY1 [PMID 9518469, 12616643]; ACY3 [PMID 8252036, 10837925, 12616643]; AHCY [PMID 2596825, 6884990, 12590576, 12810727]; AK1 [PMID 11579996, 11946484]; AK3 [PMID 11078702, 11485571]; AK5 [PMID 9434148, 11078702, 11579996, 11946484]; AK7 [PMID 11579996, 11946484]; AKR1A1 [PMID 5498429, 12009299, 12669231]; AKR1B1 [PMID 5498429, 12009299, 12669231]; ALDH1A1 [PMID 5498429, 12616643].
ALDH1A3 catalyses a step that precedes the step catalysed by ALDH1A2 [PMID 5498429, 12616643]; ALDH1B1 [PMID 2396980, 3578517, 9160046, 15843442]; ALDH2 [PMID 2396980, 3578517, 9160046, 15843442]; ALDH3A1 [PMID 5498429, 11579996, 11946484, 12616643]; ALDH3A2 [PMID 2396980, 3578517, 5498429, 9160046, 12616643, 15843442]; ALDH3B1 [PMID 5498429, 11579996, 11946484, 12616643]; ALDH3B2 [PMID 5498429, 11579996, 11946484, 12616643]; ALDH7A1 [PMID 2396980, 3578517, 5498429, 9160046, 12616643, 15843442]; ALDH9A1 [PMID 2396980, 3578517, 5498429, 9160046, 12616643, 15843442]; ALPG [PMID 3741411, 6884990, 10884298, 12239217, 12543708, 12810727 and 1 more]; ALPI [PMID 3741411, 6884990, 10884298, 12239217, 12543708, 12810727 and 1 more]; ALPL [PMID 3741411, 6884990, 10884298, 12239217, 12543708, 12810727 and 1 more]; ALPP [PMID 3741411, 6884990, 10884298, 12239217, 12543708, 12810727 and 1 more]; AMPD1 [PMID 1400401, 2345176, 11579996, 11946484]; AMPD2 [PMID 1400401, 2345176, 11579996, 11946484]; AMPD3 [PMID 1400401, 2345176, 11579996, 11946484]; AQP9 [PMID 2296157, 6487654, 9733774, 12096044, 15987839, 16126913]; BAAT [PMID 6884990, 9153233, 10092594, 10578051, 10817395, 10884298 and 10 more]; CANT1 [PMID 12234496, 12600208, 15652174, 16752921, 17095758]; CHAT [PMID 6884990, 10861222, 12810727]; CNDP1 [PMID 4919261, 6884990, 6993048, 12473676, 12810727, 20178671]; CNDP2 [PMID 964683, 4074331, 4919261, 6884990, 6993048, 12473676 and 2 more]; COASY [PMID 11579996, 11946484]; COMT [PMID 1847521, 2071588, 11306106]; CPT1A [PMID 44, 3955080, 6884990, 7551818, 7977144, 8214594 and 30 more].
ALDH1A3 catalyses a step that precedes the step catalysed by CPT1B [PMID 44, 3955080, 6884990, 7551818, 7977144, 8214594 and 30 more]; CPT1C [PMID 44, 3955080, 6884990, 7551818, 7977144, 8214594 and 30 more]; CPT2 [PMID 44, 3955080, 6884990, 7551818, 7977144, 8214594 and 30 more]; CTPS1 [PMID 5498429]; CYB5D1 [PMID 2296157, 6487654, 15987839, 18831974]; CYP27A1 [PMID 2403362, 6884990, 12810727]; DCTD [PMID 5498429, 7642519, 7685356]; DPEP1 [PMID 964683, 4074331, 6884990, 12810727]; ENPP1 [PMID 3741411, 6884990, 10884298, 12239217, 12543708, 12810727 and 1 more]; ENTPD1 [PMID 11923312, 11994049, 13163064, 15893380]; ENTPD3 [PMID 11923312, 11994049, 13163064, 15893380]; ENTPD8 [PMID 11923312, 11994049, 13163064, 15893380]; FASN [PMID 6884990, 9759482, 11579996, 11756679, 11946484, 12810727 and 3 more]; GAMT [PMID 2001229, 6884990, 12810727]; GATM [PMID 6884990, 8547310, 12810727]; GLUL [PMID 5498429]; GLYCTK [PMID 4561013, 6884990, 12810727, 12815048]; GNE [PMID 4310599, 11078702, 11278832]; GNMT [PMID 6884990, 10843803, 11810299, 12810727]; GPD2 [PMID 1924964, 2009071, 2884217, 6884990, 7341659, 10843999 and 3 more]; GSS [PMID 6884990, 12810727]; GUCY1A1 [PMID 1352257, 7601467, 7761400, 7777544, 7954658, 8838319 and 9 more]; GUCY1A2 [PMID 1352257, 7601467, 7761400, 7777544, 7954658, 8838319 and 9 more]; GUCY1B1 [PMID 1352257, 7601467, 7761400, 7777544, 7954658, 8838319 and 9 more]; GUCY1B2 [PMID 1352257, 7601467, 7761400, 7777544, 7954658, 8838319 and 9 more].
ALDH1A3 catalyses a step that precedes the step catalysed by GUCY2C [PMID 1352257, 7601467, 7761400, 7777544, 7954658, 8838319 and 9 more]; GUCY2D [PMID 1352257, 7601467, 7761400, 7777544, 7954658, 8838319 and 9 more]; GUCY2F [PMID 1352257, 7601467, 7761400, 7777544, 7954658, 8838319 and 9 more]; GUK1 [PMID 11078702]; HIBCH [PMID 3888072, 5498429]; IDH1 [PMID 1735445, 1988962, 2355017, 6361812, 6884990, 7892212 and 1 more]; IDH2 [PMID 1735445, 1988962, 2355017, 6361812, 6884990, 7892212 and 1 more]; ITPA [PMID 10727395, 11078702]; LDHA [PMID 2296157, 2440048, 6487654, 11377399, 15240094, 15987839]; LDHAL6A [PMID 2296157, 2440048, 6487654, 11377399, 15240094, 15987839]; LDHAL6B [PMID 2296157, 2440048, 6487654, 11377399, 15240094, 15987839]; LDHB [PMID 2296157, 2440048, 6487654, 11377399, 15240094, 15987839]; LDHD [PMID 2296157, 6487654, 11955284, 12127981, 15987839]; LEFTY1 [PMID 438652, 6173037, 6884990, 10749848, 10884298, 11579996 and 3 more]; LGSN [PMID 5498429]; NADSYN1 [PMID 11579996, 11946484]; NME1 [PMID 11078702]; NME2 [PMID 11078702]; NME3 [PMID 11078702]; NME4 [PMID 9099850, 11078702]; NME6 [PMID 11078702]; NMNAT2 [PMID 11579996, 11946484, 12574164, 14516279]; NMNAT3 [PMID 11579996, 11946484, 12574164, 14516279]; NPR1 [PMID 1352257, 7601467, 7761400, 7777544, 7954658, 8838319 and 9 more]; NT5C2 [PMID 11133996, 11579996, 11946484].
ALDH1A3 catalyses a step that precedes the step catalysed by NUDT12 [PMID 3741411, 6884990, 10884298, 12239217, 12543708, 12810727 and 1 more]; OXSM [PMID 9759482, 11579996, 11946484, 14598172, 18406340]; PEPD [PMID 2317925, 6884990, 12810727, 14580160, 15552267, 18340504]; PNPO [PMID 5498429, 6380540]; PRPS1 [PMID 11579996, 11946484]; PRPS2 [PMID 11579996, 11946484]; PYCR1 [PMID 438652, 6173037, 6884990, 10749848, 10884298, 11579996 and 3 more]; PYCR2 [PMID 438652, 6173037, 6884990, 10749848, 10884298, 11579996 and 3 more]; PYCR3 [PMID 438652, 6173037, 6884990, 10749848, 10884298, 11579996 and 3 more]; RBKS [PMID 15234337]; RHBG [PMID 1417776, 5498429, 8595899, 10444453, 11024028, 12920597 and 2 more]; SGPL1 [PMID 11579996, 11946484, 13163064, 15105273, 15659606]; SHMT1 [PMID 6884990, 8505317, 8611185, 9038835, 12810727]; SLC12A1 [PMID 5498429, 7629105, 8640224, 10617769, 12657561, 12739168]; SLC12A4 [PMID 5498429, 8663127, 10187864, 10347194, 10600773, 12657561 and 1 more]; SLC12A6 [PMID 5498429, 8663127, 10187864, 10347194, 10600773, 12657561 and 1 more]; SLC12A7 [PMID 5498429, 8663127, 10187864, 10347194, 10600773, 12657561 and 1 more]; SLC16A3 [PMID 2296157, 6487654, 7835905, 8476015, 9425115, 9508842 and 9 more]; SLC16A7 [PMID 2296157, 6487654, 7835905, 8476015, 9425115, 9508842 and 9 more]; SLC16A8 [PMID 2296157, 6487654, 7835905, 8476015, 9425115, 9508842 and 9 more]; SLC24A2 [PMID 5498429, 9478004, 10484410, 10662833, 11294880, 12379639 and 1 more]; SLC25A16 [PMID 6884990, 12810727, 14598172]; SLC27A2 [PMID 6884990, 11579996, 11591435, 11946484, 12810727, 16357361 and 3 more]; SLC27A3 [PMID 6884990, 12810727, 16357361, 16868315, 17495600, 17901542]; SLC27A4 [PMID 9, 2009, 6884990, 10518211, 12810727, 12856180 and 5 more].
ALDH1A3 catalyses a step that precedes the step catalysed by SLC27A5 [PMID 6884990, 12810727, 16357361, 16868315, 17495600, 17901542]; SLC27A6 [PMID 6884990, 12810727, 16357361, 16868315, 17495600, 17901542]; SLC32A1 [PMID 6884990, 12750892, 12810727, 15383652]; SLC36A1 [PMID 6884990, 11390972, 11959859, 12810727]; SLC38A5 [PMID 6884990, 12810727, 12845534, 18195088]; SLC3A2 [PMID 6884990, 10734121, 10863037, 12810727, 14770310]; SLC6A5 [PMID 6884990, 12719981, 12810727]; SLC7A10 [PMID 6884990, 10734121, 10863037, 12810727, 14770310]; SLC7A5 [PMID 6884990, 12810727, 14770309, 14770310]; SLC7A6 [PMID 6884990, 12810727, 14770309, 14770310]; SLC7A8 [PMID 6884990, 10734121, 10863037, 12810727, 14770310]; SLC7A9 [PMID 2296157, 6487654, 12616643, 12739169, 15987839]; SLC9A1 [PMID 2536298, 2581505, 5498429, 7631746, 8199403, 8595899 and 2 more]; SLC9A2 [PMID 2536298, 2581505, 5498429, 7631746, 8199403, 8595899 and 2 more]; SLC9A3 [PMID 2536298, 2581505, 5498429, 7631746, 8199403, 8595899 and 2 more]; TPP1 [PMID 3293467, 4778946, 6746633, 6884990, 7171621, 12810727]; UEVLD [PMID 2296157, 2440048, 6487654, 11377399, 15240094, 15987839].
ALDH1A3 controls consumption of (4-hydroxy-3-methoxyphenyl)acetaldehyde [PMID 6422947, 9732974]; (4-hydroxyphenyl)acetaldehyde [PMID 3753983]; (R)-lactaldehyde [PMID 2296157, 6487654, 15987839]; (S)-lactaldehyde [PMID 2296157, 6487654, 15987839]; 1-methylimidazole-4-acetaldehyde [PMID 10344773]; 3'-dephospho-CoA(2-) [PMID 11579996, 11946484]; 3,4-dihydroxymandelaldehyde [PMID 10424772, 12616643]; 3,4-dihydroxyphenylacetaldehyde [PMID 2071588, 11306106]; 3-methoxy-4-hydroxyphenylglycolaldehyde; 4-hydroxyphenylacetate [PMID 3753983]; 4-nitrophenolate [PMID 388794, 1730777, 11797369]; 4-nitrophenyl phosphate(2-) [PMID 388794, 1730777, 11797369]; D-glucurono-6,3-lactone [PMID 3779687]; D-ribose [PMID 15234337]; IDP(3-) [PMID 15652174, 16752921, 17095758]; ITP(3-) [PMID 15652174, 16752921, 17095758]; O-phosphonatoethanaminium(1-) [PMID 5498429]; S-adenosyl-L-methionine [PMID 6884990, 12810727]; acetaldehyde [PMID 12616643]; adenosine 5'-monophosphate [PMID 11579996, 11946484]; chenodeoxycholoyl-CoA [PMID 6884990, 12810727]; coenzyme A(4-) [PMID 6884990, 12810727]; deamido-NAD(+) [PMID 11579996, 11946484]; glycine [PMID 6884990, 12810727]; glycochenodeoxycholate [PMID 6884990, 12810727].
ALDH1A3 controls consumption of glycolaldehyde [PMID 11434452]; homovanillic acid [PMID 6422947, 9732974]; nicotinate D-ribonucleotide(2-) [PMID 11579996, 11946484]; pantetheine 4'-phosphate(2-) [PMID 11579996, 11923312, 11946484, 11994049, 13163064, 15893380]; ribitol [PMID 15234337]; vanillylmandelate.
ALDH1A3 controls production of (3,4-dihydroxyphenyl)acetate [PMID 2071588, 11306106]; (4-hydroxy-3-methoxyphenyl)acetaldehyde [PMID 6422947, 9732974]; (4-hydroxyphenyl)acetaldehyde [PMID 3753983]; (R)-lactate [PMID 2296157, 6487654, 15987839]; (S)-lactate [PMID 2296157, 6487654, 15987839]; 1-methyl-4-imidazoleacetic acid [PMID 10344773]; 3'-dephospho-CoA(2-) [PMID 11579996, 11923312, 11946484, 11994049, 13163064, 15893380]; 3,4-dihydroxymandelic acid [PMID 10424772, 12616643]; 3-methoxy-4-hydroxyphenylglycolaldehyde; 4-hydroxyphenylacetate [PMID 3753983]; 4-methylpyridine-3-sulfonic acid [PMID 6884990, 12810727]; 4-nitrophenolate [PMID 388794, 1730777, 11797369]; 4-nitrophenyl phosphate(2-) [PMID 388794, 1730777, 11797369]; D-glucarate(2-) [PMID 3779687]; D-ribose [PMID 15234337]; IDP(3-) [PMID 15652174, 16752921, 17095758]; ITP(3-) [PMID 15652174, 16752921, 17095758]; S-adenosyl-L-homocysteine [PMID 6884990, 12810727]; acetaldehyde [PMID 5498429]; acetate [PMID 12616643]; adenosine 5'-monophosphate [PMID 11579996, 11946484]; ammonium [PMID 5498429]; chenodeoxycholoyl-CoA [PMID 6884990, 12810727]; coenzyme A(4-) [PMID 6884990, 12810727]; deamido-NAD(+) [PMID 11579996, 11946484].
ALDH1A3 controls production of glycine [PMID 6884990, 12810727]; glycochenodeoxycholate [PMID 6884990, 12810727]; glycolate [PMID 11434452]; homovanillic acid [PMID 6422947, 9732974]; nicotinate D-ribonucleotide(2-) [PMID 11579996, 11946484]; pantetheine 4'-phosphate(2-) [PMID 11579996, 11946484]; ribitol [PMID 15234337]; vanillylmandelate.
ALDH1A3 controls transport of the chemical GDP(3-) [PMID 11078702]; GTP(4-) [PMID 11078702].